iETEC_1333: Transport Outer Membrane Porin
Organism: Escherichia coli ETEC H10407
18 reactions and 4 genes.

1. Deoxyribose transport via diffusion extracellular to periplasm (DRIBtex)
   Deoxyribose [extracellular space] <=> Deoxyribose [periplasm]
   Genes: ETEC_0264 or ETEC_1451 or ETEC_2349
   MetaNetX MNXR97783

2. 3 Phospho D glycerate transport via diffusion extracellular to periplasm (3PGtex)
   3-Phospho-D-glycerate [extracellular space] <=> 3-Phospho-D-glycerate [periplasm]
   Genes: ETEC_0264 or ETEC_1451 or ETEC_2349
   MetaNetX MNXR94974

3. Oxaloacetate transport via diffusion extracellular to periplasm (OAAtex), EC 5.3.2.2
   Oxaloacetate [extracellular space] <=> Oxaloacetate [periplasm]
   Genes: ETEC_1451 or ETEC_0264 or ETEC_2349
   MetaNetX MNXR102100

4. Tetrathionate transport via diffusion extracellular to periplasm (TETtex)
   Tetrathionate [extracellular space] <=> Tetrathionate [periplasm]
   Genes: ETEC_0264 or ETEC_1451 or ETEC_2349
   MetaNetX MNXR104796

5. Salmochelin SX via diffusion extracellular to periplasm (SALCHSXtex)
   Salmochelin-SX [extracellular space] <=> Salmochelin-SX [periplasm]
   Genes: ETEC_0264 or ETEC_1451 or ETEC_2349
   MetaNetX MNXR104262

6. D Tagatose transport via diffusion extracellular to periplasm (TAGtex)
   D-Tagatose [extracellular space] <=> D-Tagatose [periplasm]
   Genes: ETEC_0264 or ETEC_1451 or ETEC_2349
   MetaNetX MNXR104707

7. Cisaconitat transport via diffusion extracellular to periplasm (ACONCtex)
   Cis-Aconitate [extracellular space] <=> Cis-Aconitate [periplasm]
   Genes: ETEC_0264 or ETEC_1451 or ETEC_2349
   MetaNetX MNXR95381

8. Aminoimidazole riboside transport via diffusion extracellular to periplasm (AIRStex)
   Aminoimidazole-riboside [extracellular space] <=> Aminoimidazole-riboside [periplasm]
   Genes: ETEC_0264 or ETEC_1451 or ETEC_2349
   MetaNetX MNXR95648

9. Citrate transport via diffusion extracellular to periplasm (ICITtex)
   Isocitrate [extracellular space] <=> Isocitrate [periplasm]
   Genes: ETEC_0264 or ETEC_1451 or ETEC_2349
   MetaNetX MNXR100788

10. L cystine transport via diffusion extracellular to periplasm (CYSItex)
   L Cystine [extracellular space] <=> L Cystine [periplasm]
   Genes: ETEC_0264 or ETEC_1451 or ETEC_2349
   MetaNetX MNXR97004

11. AEP transport via diffusion extracellular to periplasm (AEPtex)
   2-Aminoethylphosphonate [extracellular space] <=> 2-Aminoethylphosphonate [periplasm]
   Genes: ETEC_0264 or ETEC_1451 or ETEC_2349
   MetaNetX MNXR95499

12. D Glycerate 2 phosphate transport via diffusion extracellular to periplasm (2PGtex)
   D-Glycerate 2-phosphate [extracellular space] <=> D-Glycerate 2-phosphate [periplasm]
   Genes: ETEC_0264 or ETEC_1451 or ETEC_2349
   MetaNetX MNXR94826

13. Formamide transport via diffusion extracellular to periplasm (FOAMtex)
   Formamide [extracellular space] <=> Formamide [periplasm]
   Genes: ETEC_0264 or ETEC_1451 or ETEC_2349
   MetaNetX MNXR99611

14. Cellobiose transport transport via diffusion extracellular to periplasm (CLBtex)
   Cellobiose [extracellular space] <=> Cellobiose [periplasm]
   Genes: ETEC_0264 or ETEC_0997 or ETEC_1451 or ETEC_2349
   MetaNetX MNXR96760

15. Raffinose transport transport via diffusion extracellular to periplasm (RAFFtex)
   Raffinose [extracellular space] <=> Raffinose [periplasm]
   Genes: ETEC_0264 or ETEC_0997 or ETEC_1451 or ETEC_2349
   MetaNetX MNXR103418

16. 3 hydroxyphenylacetic acid transport via diffusion extracellular to periplasm (3hoxpactex)
   3 Hydroxyphenylacetic acid [extracellular space] <=> 3 Hydroxyphenylacetic acid [periplasm]
   Genes: ETEC_0264 or ETEC_0997 or ETEC_1451 or ETEC_2349
   MetaNetX MNXR94986

17. D Galactosamine transport transport via diffusion extracellular to periplasm (GALAMtex)
   D Galactosamine [extracellular space] <=> D Galactosamine [periplasm]
   Genes: ETEC_0264 or ETEC_0997 or ETEC_1451 or ETEC_2349
   MetaNetX MNXR99933

18. Salicin transport transport via diffusion extracellular to periplasm (SALCNtex)
   Salicin [extracellular space] <=> Salicin [periplasm]
   Genes: ETEC_0264 or ETEC_0997 or ETEC_1451 or ETEC_2349
   MetaNetX MNXR104264